MNXR201609: reaction in the MetaNetX namespace

Reaction: 2 thiosulfate (MNXM1094289) [side 1] + (S)-malate (MNXM1107192) [side 2] = 2 thiosulfate (MNXM1094289) [side 2] + (S)-malate (MNXM1107192) [side 1]
Mass and charge balanced. Transport between compartments.
Compounds:
- thiosulfate (MNXM1094289; chebi:33542), HO3S2, charge -1, SMILES [H]SS(=O)(=O)[O-]
- (S)-malate (MNXM1107192; chebi:15589), C4H4O5, charge -2, SMILES O=C([O-])C[C@H](O)C(=O)[O-]

The same reaction in each source database:
- Rhea 71619: 2 thiosulfate(out) + (S)-malate(in) = 2 thiosulfate(in) + (S)-malate(out)
